Automatic matches of the figure's words to Homo sapiens gene names (unchecked): TFAM, NRF1, YY1

Caption: Oxidative stress alters the interaction of Kelch-like ECH-associated protein 1 (Keap1) and Nuclear factor erythroid-derived 2-like 2 (Nrf2), thereby liberating Nrf2 activity from repression by Keap1. NRF2 migrates into the nucleus were it activates the transcription of Superoxide dismutase 2, mitochondrial (SOD2). At the same time, oxidative stress causes the down-regulation of Peroxisome proliferator-activated receptor gamma coactivator 1 alpha (PGC1-α) and Nuclear respiratory factor-1 (NRF-1) with the consequent down-regulation of PGC-1α downstream target genes (TFAM, COX6C, COX7C, UQCRH and MCAD). The reduced TFAM expression causes a decrease in mitochondrial transcription and replication. The down-regulation of all these factors suggests the decrease in mitochondrial OXPHOS activity in order to reduce ROS accumulation and creating an antioxidant feedback.
Paper: Downregulation of Nuclear-Encoded Genes of Oxidative Metabolism in Dialyzed Chronic Kidney Disease Patients. Gianluigi Zaza, et al. PLoS One. 2013;8(10):e77847. PMC3810143, F9
Pathway figure: Downregulation of Nuclear-Encoded Genes of Oxidative Metabolism in Dialyzed Chronic Kidney Disease Patients
